Type: protein
Organism: Homo sapiens

Curated causal relations that act on it:
1. CDK5RAP2 (CDK5 regulatory subunit-associated protein 2) up-regulates the activity of [this protein] by relocalization.
  Evidence (PMID 26297806; Homo sapiens, HeLa cell): Primary microcephaly (MCPH) associated proteins CDK5RAP2, [this protein], WDR62 and CEP63 colocalize at the centrosome. We found that they interact to promote centriole duplication and form a hierarchy in which each is required to localize another to the centrosome, with CDK5RAP2 at the apex, and [this protein], WDR62 and CEP63 at sequentially lower positions. MCPH proteins interact with distinct centriolar satellite proteins; CDK5RAP2 interacts with SPAG5 and CEP72, [this protein] with CEP131, WDR62 with MOONRAKER, and CEP63 with CEP90 and CCDC14. These satellite proteins localize their cognate MCPH interactors to centrosomes and also promote centriole duplication. Consistent with a role for satellites in microcephaly, homozygous mutations in one satellite gene, CEP90, may cause MCPH. The satellite proteins, with the exception of CCDC14, and MCPH proteins promote centriole duplication by recruiting CDK2 to the centrosome.

Regulated entity: CEP152
Identifier: O94986
Protein name: Centrosomal protein of 152 kDa